Pathway figure: Microbiota-mediated modulation of the STING or TLR signaling pathways
Paper: Intratumoral microbiota remodeling of the tumor microenvironment impact solid tumor immunotherapy. Jiawen Jia, et al. Cell Death Dis. 2026 Dec;17(1). PMC12828053, F4
Text mining of the figure suggests these Homo sapiens genes: CGAS, IRF3, TLR4, TLR2

Caption: Crosstalk between signaling pathways is a key mechanism underlying the immunoregulatory function of the intratumoral microbiota. Bifidobacterium activates the STING signaling pathway via bacterial DNA-induced cGAS recognition, initiating DC and promoting immunotherapeutic efficacy. Moreover, an increased abundance of Bifidobacterium enhances NK cell function via the metabolite hippurate, which leads to melanoma regression. Similarly, c-di-AMP produced by A. muciniphila activates the STING/IRF3/IFN-I signaling pathway, inducing antitumor macrophage polarization, promoting macrophage reprogramming and NK-DC crosstalk, and ultimately enhancing the efficacy of ICB in melanoma patients. F. nucleatum and A. muciniphila, binds to TLR4 and TLR2 on tumor cells, activating AKT and NF-κB signaling, while F. nucleatum promotes macrophage M2 polarization through a TLR4-dependent mechanism, which plays an immunosuppressive role. Created with BioRender.com
